A compound

## Properties
  Formula: C23H38O4
  Exact mass: 378.277
  Mol weight: 378.5454

## Classification
  Lipids > GL  Glycerolipids > GL01 Monoradylglycerols > GL0101 Monoacylglycerols

The compound described above: 1-Arachidonoylglycerol
KEGG compound C13857
Also called: 1-Arachidonoyl-sn-glycerol

## Cross-references
  PubChem: 854102
  ChEBI: 34071 75612
  LIPIDMAPS: LMGL01010032
  3DMET: B05653
  NIKKAJI: J2.646.602D
